Pathway: L-tryptophan biosynthesis
Organism: Geobacillus sp. (strain WCH70)

Class: Amino-acid biosynthesis

Sub-pathway: L-tryptophan from chorismate
Step 2 of 5: Anthranilate phosphoribosyltransferase, gene trpD (GWCH70_2142), UniProt C5D3D7, EC 2.4.2.18
  N-(5-phospho-beta-D-ribosyl)anthranilate + diphosphate = 5-phospho-alpha-D-ribose 1-diphosphate + anthranilate [RHEA:11768]
  Cofactors: Mg(2+)
  Evidence for the pathway: by sequence model
Step 4 of 5: Indole-3-glycerol phosphate synthase, gene trpC (GWCH70_2141), UniProt C5D3D6, EC 4.1.1.48
  1-(2-carboxyphenylamino)-1-deoxy-D-ribulose 5-phosphate + H(+) = (1S,2R)-1-C-(indol-3-yl)glycerol 3-phosphate + CO2 + H2O [RHEA:23476]
  Evidence for the pathway: by sequence model
Step 5 of 5: Tryptophan synthase alpha chain, gene trpA (GWCH70_2138), UniProt C5D3D3, EC 4.2.1.20
  (1S,2R)-1-C-(indol-3-yl)glycerol 3-phosphate + L-serine = D-glyceraldehyde 3-phosphate + L-tryptophan + H2O [RHEA:10532]
  Function: The alpha subunit is responsible for the aldol cleavage of indoleglycerol phosphate to indole and glyceraldehyde 3-phosphate.
  Evidence for the pathway: by sequence model
